Mechanism of cytochrome P450 (CYP450)-dependent metabolism of polyunsaturated omega-6 and omega-3 fatty acids involved in CKD progression
Mechanism of Chronic Kidney Disease Progression and Novel Biomarkers: A Metabolomic Analysis of Experimental Glomerulonephritis. Kyoung Hee Han, et al. Metabolites. 2020 Apr;10(4):169. PMC7240957, F8

Potential mechanism of cytochrome P450 (CYP450)-dependent metabolism of polyunsaturated omega-6 and omega-3 fatty acids involved in CKD progression. (a) omega-6 PUFA pathway, (b) omega-3 PUFA pathway. Decreased mRNA expression of CYP2C23 and CYP2E1 prevent the production of EETs, as a vasodilator, from arachidonic acid. Increased mRNA expression of CYP2J4 induces the generation of EpOME and the corresponding DiHOME as a protoxin via the soluble epoxide hydrolase, leading to the progression of CKD. Metabolites in the red colored squares are increased. mRNA is increased in the red line circle and decreased in the blue line circle. CKD, chronic kidney disease; COX, cyclooxygenase; DHET, dihydroxyeicosatrienoic acid; DiHETE, dihydroxyeicosatetraenoic acid; DiHOME, dihydroxyoctadecenoic acid; EETs, epoxyeicosatrienoic acids; EPA, eicosapentaenoic acid; Ephx2, epoxide hydrolase 2; Ephx3, epoxide hydrolase 3; EpOME, epoxyoctadecenoic acid; EpETE, epoxyeicosatetraenoic acid; HETE, hydroxyeicosatetraenoic acid; LOX, lipoxygenase; PUFA, polyunsaturated fatty acid.

Automatic matches of the figure's words to Homo sapiens gene names (unchecked): CYP2E1, LOX, TES, EPHX3, EPHX2
